Lip3, CG8823 gene product from transcript CG8823-RA (Drosophila melanogaster)
============================================================

Lipid-related gene in the LIPID MAPS Proteome Database (LMP009025). Gene ID 41643. UniProt O46108.

Synonyms: CG8823; dilp3; dLip3; Dmel\CG8823; Dmlip3; lip3; LIP3; LIP3Dm
Alternate names: CG8823-PA; Lip3; Lip3-PA; Lipase-3; dLipase-3; lipase 3; lipase3
Map Location: 87E8-87E8
EC Number: 3.1.1.-
Similarity: Belongs to the AB hydrolase superfamily. Lipase family. {ECO:0000305}.
Tissue Specificity: Fat body. {ECO:0000269 PubMed:9566193}.
GO function: hydrolase activity, acting on ester bonds (IEA)
GO process: lipid catabolic process (IEA)
Domains: Alpha/Beta hydrolase fold; Alpha/beta hydrolase fold-1; Lipase, eukaryotic; Partial AB-hydrolase lipase domain